Pathway figure: Schematic representation of the possible molecular mechanisms of AMR-Me-mediated chemoprevention of experimental mammary carcinogenesis
Paper: Suppression of inflammatory cascade is implicated in methyl amooranin-mediated inhibition of experimental mammary carcinogenesis. Animesh Mandal, et al. Mol Carcinog. ;53(12):999-1010. PMC3888835, F5
Text mining of the figure suggests these Homo sapiens genes: NFKBIA, HSP90AB1, HSP90B1, CCND1, BCL2, TRAP1, IKBKB

Caption: Schematic representation of the possible molecular mechanisms of AMR-Me-mediated chemoprevention of experimental mammary carcinogenesis. DMBA activates NF-κB signaling pathway, which in turn, results in elevated expression of target genes, including COX-2, Bcl-2 and cyclin D1. Activation of all these molecular pathways contributes to sustained inflammation, accelerated proliferation, and evasion of apoptosis which consequently lead to the development of mammary tumor. AMR-Me blocks activated NF-κB signaling cascade and thereby facilitates suppression of subsequent cellular events, including anti-inflammatory, antiproliferative, and apoptosis-inducing effects, contributing to chemoprevention of mammary tumorigenesis. ↓, activation and ⊥, downregulation.
